Compound: Dopaxanthin
KEGG compound C08543

Properties:
- Formula: C18H18N2O8
- Exact mass: 390.1063
- Mol weight: 390.34

Reactions:
- Portulacaxanthin II + Oxygen + Dopaxanthin <=> Dopaxanthin + H2O + Dopaxanthin quinone (R08826, EC 1.14.18.-)
- 3,4-Dihydroxy-L-phenylalanine + Betalamic acid <=> Dopaxanthin + H2O (R08827)
- 2 Dopaxanthin + Oxygen <=> 2 Dopaxanthin quinone + 2 H2O (R08828, EC 1.10.3.-)

Pathways:
- Betalain biosynthesis (map00965)
- Metabolic pathways (map01100)
- Biosynthesis of secondary metabolites (map01110)

Classification:
- Phytochemical compounds > Amino acid related compounds > Betalains > Betaxanthins

Cross-references:
- CAS: 71199-31-0
- PubChem: 10736
- KNApSAcK: C00001587
- NIKKAJI: J18.773I
